The Disulfide Bond Oxidoreductase D (DsbD) Family (TC 5.A.1)
============================================================

Transporter Classification Database family. Class 5: Transmembrane Electron Carriers; subclass 5.A: Transmembrane 2-electron transfer carriers. Superfamily: LysE Superfamily.

The best characterized member of the DsbD family is DsbD of E. coli (Katzen and Beckwith, 2000; Krupp et al., 2001). The DsbD protein is membrane-embedded with a putative N-terminal TMS plus 8 additional TMSs. The smallest homologues (190 aas with 6 putative TMSs) are found in archaea while the largest are found in both Gram-negative bacteria (758 aas with 9 putative TMSs) and Gram-positive bacteria (695 aas with 6 putative TMSs). In the E. coli DsbD system, electrons are transferred from NADPH in the cytoplasm to periplasmic dithiol/disulfide-containing proteins via an electron transfer chain that sequentially involves NADPH, thioredoxin reductase (TrxB), present in the cytoplasm, thioredoxin (TrxA), also in the cytoplasm, DsbD, the integral membrane constituent of the system, and the periplasmic electron acceptors, DsbC, DsbE (CcmG) and DsbG. All of these last three proteins can donate electrons to oxidized disulfide-containing proteins in the periplasm of a Gram-negative bacterium or presumably in the external milieu of a Gram-positive bacterium or an archaeon. Thus, the pathway is:

NADPH → TrxB → TrxA → DsbD → DsbC, DsbE, or DsbG → proteins.

Homologues include: (1) several thiol-disufide exchange proteins, (2) the cytochrome c-type biogenesis proteins, CcdA of Paracoccus pantotrophus and Bacillus subtilis (Bardischewsky and Friedrich, 2001; Le Brun et al., 2000), (3) the methylamine utilization proteins, MauF of Paracoccus denitrificans and P. versutus (Chistoserdov et al., 1992; Van Spanning et al., 1994), (4) the mercury resistance proteins (possibly Hg2+ transporters) of Mycobacterium tuberculosis and Streptomyces lividans (Brunker et al., 1996; Sedlmeier and Altenbuchner, 1992), (5) suppressors of copper sensitivity (copper tolerance proteins) of Salmonella typhimurium and Vibrio cholerae (Choudhury and Kumar, 1996; Gupta et al., 1997), (6) coomponents of peroxide reduction pathways, and (7) components of sulfenic acid reductases.

DsbD contains three domains, each containing two reactive cysteines. One membrane-embedded domain, DsbDγ, transfers electrons from thioredoxin to the carboxy-terminal thioredoxin-like periplasmic domain DsbDγ. Alanines were substituted for each of 19 conserved amino acid residues. 11 mutants caused defects in DsbC reduction. To analyze the redox state of each DsbD domain, a thrombin-cleavable DsbD (DsbDTH) was constructed from which all three domains as separate polypeptide chains were generated. Mutants with strong defects included one mutant class that could not receive electrons from cytoplasmic thioredoxin, resulting in a DsbD that has all six of its cysteines disulfide bonded. One mutant class could not transfer electrons from DsbDβ to DsbDγ (Cho and Beckwith, 2006).

DsbD contains three cysteine pairs that undergo reversible disulfide rearrangements (Krupps et al., 2001). TrxA donates electrons to the transmembrane cysteines C163 (C3) and C285 (C5) in putative TMSs 1 and 4 in the DsbD model proposed by Katzen and Beckwith (2000). This dithiol then donates electrons to the periplasmic C-terminal thioredoxin motif (CXXC) of DsbD, thereby reducing C461 and C464 (C6 and C7, respectively). This dithiol pair attacks the periplasmic N-terminal disulfide bridge at C103 and C109 (C1 and C2, respectively) which transfers electrons to DsbC and other protein electron acceptors as noted above. The substrates of DsbD include protein disulfide isomerases and a protein involved in cytochrome c assembly (Porat et al. 2004).

DsbD catalyses an essentially irreversible reaction due to the fact that electrons flow down their electrochemical gradient from inside the cell (negative inside) to outside the cell (positive outside). In order to reverse the reaction, electrons are transferred from dithiol proteins in the periplasm to an electron acceptor in the cytoplasm as follows:

reduced proteinperiplasm → DsbAperiplasm → DsbBmembrane → quinonesmembrane → reductasemembrane → terminal electron acceptorcytoplasm (e.g., O2, NO3- or fumarate).

DsbB contains 4 essential cysteine residues, reversibly forming two disulfide bonds. Although DsbA displays no proofreading activity for repair of wrongly paired disulfides, this activity is displayed by DsbC, DsbE and DsbG (Krupp et al., 2001). Therefore, the two transmembrane pathways involving DsbD and DsbB together catalyze extracellular disulfide reduction (DsbD) and oxidation (DsbB) in a superficially reversible process that allows dithiol/disulfide exchange.

A class of DsbD proteins, named ScsB, are found in proteobacteria and Chlamydia. ScsB has a domain organization similar to that of DsbD, but its amino-terminal domain differs. In DsbD, this domain directly interacts with substrates to reduce them, which suggests that ScsB acts on a different array of substrates. Using Caulobacter crescentus as a model organism, Cho et al. 2012 searched for the substrates of ScsB. ScsB provides electrons to a peroxide reduction pathway in the bacterial cell envelope. The reduction pathway comprises a thioredoxin-like protein, TlpA, and a peroxiredoxin, PprX. PprX is a thiol-dependent peroxidase that efficiently reduces both hydrogen peroxide and organic peroxides. Additional proteins that depend on ScsB for reduction include a peroxiredoxin-like protein, PrxL, and a novel protein disulfide isomerase, ScsC. Thus, the array of proteins involved in reductive pathways in the oxidative cell envelope is broad.

The best-known TM reductase is E. coli DsbD, which has a TM domain (DsbDβ) and two periplasmic domains (DsbDα and DsbDγ), each containing a redox-active cysteine pair. Electrons are transferred from cytoplasmic thioredoxin A (TrxA) to DsbDβ, relayed across the membrane and through its periplasmic domains, and transferred to various periplasmic targets to maintain their reductive activity. Redox activities (and their associated proteins) include protein disulfide isomerization (DsbC), cytochrome c maturation (CcmG) and defense against oxidative stress (DsbG) (Williamson et al. 2015).

CcdA is a minimal homolog of DsbDβ that has six TMSs instead of eight as in DsbDβ and can also reduce CcmG. Another DsbD homolog, ScsB, found in Salmonella typhimurium, also lacks the last two TMSs but maintains similar periplasmic domains and functionality, thus suggesting that the last two TMSs are dispensable. Separate DsbDα homologs exist in many bacteria with CcdA only. It has been proposed that CcdA has evolved into DsbD through fusion of the two periplasmic proteins to the TM domain, thus allowing greater electron-transfer efficiency (Williamson et al. 2015).

The transporter-like architecture of DsbDβ has been suggested from functional mutagenesis and biochemical studies probing solvent accessibility. The two functional cysteines of DsbDβ are on predicted TMSs 1 and 4. The sequence surrounding the cysteines is highly conserved, particularly the proline residues flanking each cysteine. Each proline in the PCX(2-3)P active sites is important for cysteine accessibility and redox activity. DsbDβ has an inverted pseudosymmetry, thus allowing access to the functional cysteines from both sides of the membrane, which allows the two cysteines to cycle through oxidized and reduced states and thus pass reducing power into the periplasm (Williamson et al. 2015).

The overall vectorial electron transfer reaction catalyzed by DsbD is:

2 e-cytoplasm → 2 e-periplasm